polyphosphate metabolism

Organisms with evidence: Escherichia coli str. K-12 substr. MG1655
Source: MetaCyc

Identifier: PWY-8138
Pathway class: Phosphorus Compound Metabolism
Expected taxonomic range: Eukaryota; Bacteria; Archaea

Reaction steps:
1. ATP + long chain polyphosphate <=> ADP + long chain polyphosphate (EC 2.7.4.1; POLYPHOSPHATE-KINASE-RXN)
   enzyme: polyphosphate kinase [Escherichia coli], encoded by ppk (b2501); activated by diphosphate, guanidinium, Co2+, Mg2+, Mn2+; inhibited by ammonium sulfate, ADP (competitive), diphosphate (competitive), guanidinium, Cu2+, Zn2+, potassium chloride; located in outer membrane (sensu Gram-negative Bacteria), inner membrane (sensu Gram-negative Bacteria)
   follows step 2
2. long chain polyphosphate + H2O => long chain polyphosphate + phosphate (EC 3.6.1.11; EXOPOLYPHOSPHATASE-RXN)
   enzyme: exopolyphosphatase [Escherichia coli], encoded by ppx (b2502); cofactors: Mg2+; activated by K+, ammonium sulfate; inhibited by ppGpp (competitive), pppGpp (competitive), phosphate; located in cytosol, inner membrane (sensu Gram-negative Bacteria)

Genes (2): ppk, ppx
